Organism: Lachnospira eligens (strain ATCC 27750 / DSM 3376 / VPI C15-48 / C15-B4) (Eubacterium eligens)

Member: Uronate isomerase, gene uxaC (EUBELI_00905), UniProt C4Z5P8, EC 5.3.1.12
  D-glucuronate = D-fructuronate [RHEA:13049]
  aldehydo-D-galacturonate = keto-D-tagaturonate [RHEA:27702]
  Evidence for the pathway: by sequence model

Pathway: pentose and glucuronate interconversion (carbohydrate metabolism) in Lachnospira eligens (strain ATCC 27750 / DSM 3376 / VPI C15-48 / C15-B4) (Eubacterium eligens).
